Reaction: 2 nitric oxide + H(+) + NADP(+) + 2 L-citrulline + 2 H2O = 2 N(omega)-hydroxy-L-arginine + 2 O2 + NADPH
Mass and charge balanced.

The same reaction in each source database:
- KEGG: NADPH + 2 N(omega)-Hydroxyarginine + 2 Oxygen + H+ <=> NADP+ + 2 Nitric oxide + 2 L-Citrulline + 2 H2O
- MetaCyc: 2 Nomega-hydroxy-L-arginine + NADPH + 2 dioxygen => 2 L-citrulline + 2 nitric oxide + NADP+ + 2 H2O + H+
- Rhea: 2 N(omega)-hydroxy-L-arginine + NADPH + 2 O2 = 2 L-citrulline + 2 nitric oxide + NADP(+) + 2 H2O + H(+)
- ModelSEED: NADPH + 2 O2 + 2 N-(omega)-Hydroxyarginine = 2 H2O + NADP + H+ + 2 Citrulline + 2 NO

Names: N-(omega)-hydroxyarginine,NADPH:oxygen oxidoreductase (nitric-oxide-forming); N-(omega)-Hydroxyarginine,NADPH:oxygen oxidoreductase (nitric-oxide-forming); N-(omega)-Hydroxyarginine,NADPH:oxygen oxidoreductase(nitric-oxide-forming); R00111; nitric-oxide synthase (NADPH)
EC numbers: 1.14.13.165 (Transferred entry: 1.14.14.47); 1.14.13.39 (nitric-oxide synthase (NADPH))
Source identifiers: KEGG R00111, MetaCyc RXN-13565, Rhea 24664, ModelSEED rxn14091
MetaNetX MNXR198684
